# Kit
Organism: Mus musculus
Protein name: Mast/stem cell growth factor receptor Kit

Ligands in cell-cell communication lists:
1. Kitl: listed by Baccin 2020, Cain 2020, CellChatDB v2, CellTalkDB, ConnectomeDB2025, Ding 2016, LIANA mouse consensus, NicheNet v1, Skelly 2018, Yuzwa 2016; KIT signalling; secreted signaling; KEGG: mmu04080; Cytokine; both ligand; curators' verdict: correct; PMID 1698556, 1375232, 7680037
2. Clec11a (C-type lectin domain family 11 member A): listed by Cain 2020, NicheNet v1, OmniPath ligrecextra, Skelly 2018
3. Dkk1 (Dickkopf-related protein 1): listed by NicheNet v1; predicted
4. Epo (Erythropoietin): listed by NicheNet v1; predicted
5. Fgf2 (Fibroblast growth factor 2): listed by CellTalkDB; PMID 22645180
6. Gdf9 (Growth/differentiation factor 9): listed by NicheNet v1; predicted
7. Hsp90b1 (Endoplasmin): listed by NicheNet v1; predicted
8. Il33 (Interleukin-33): listed by CellTalkDB; PMID 20200353
9. Kitlg (Kit ligand): listed by OmniPath ligrecextra; stimulation; PMID 12036870, 7680037, 1375232, 17662946, 7536489, 26358753, 17259966, 1698556, 25717186, 36943885, 1379243
10. Proc (Vitamin K-dependent protein C): listed by NicheNet v1; predicted